Remifentanil
Homo sapiens, Comparative Toxicogenomics Database, MeSH D000077208

Remifentanil affects the activity of protein:
- HTR3A (PMID 18635474)

Effects on cell and tissue processes:
- Remifentanil results in decreased calcium-mediated signaling, in Mesenteric Arteries, Muscle, Smooth, Vascular (PMID 18378969)
- [Remifentanil co-treated with Atropine] results in decreased cardiac muscle contraction, in Heart (PMID 15486003)
- Remifentanil results in decreased cardiac muscle contraction, in Heart (PMID 15486003)
- Remifentanil results in decreased monoatomic ion transport, in Mesenteric Arteries, Muscle, Smooth, Vascular (PMID 18378969)
- Remifentanil results in increased positive regulation of urine volume, in Kidney (PMID 20715525)
- Remifentanil affects regulation of blood pressure, in Cardiovascular System (PMID 18557167, 18652710)
- [Remifentanil co-treated with Atropine] results in decreased regulation of blood pressure, in Cardiovascular System (PMID 15486003)
- Remifentanil results in decreased regulation of blood pressure, in Cardiovascular System (PMID 10844832, 15108975, 15486003)
- Atropine inhibits the reaction [Remifentanil results in decreased regulation of heart rate], in Heart (PMID 15486003)
- Remifentanil affects regulation of heart rate, in Heart (PMID 18557167, 18652710)
- Remifentanil results in decreased regulation of heart rate, in Heart (PMID 10844832, 15486003, 19755938)
- [Remifentanil co-treated with Atropine] results in increased vasoconstriction, in Cardiovascular System (PMID 15486003)
- [Remifentanil co-treated with Propofol] results in decreased vasoconstriction, in Cardiovascular System (PMID 10844832)
- Remifentanil results in increased vasoconstriction, in Cardiovascular System (PMID 15486003)
- Remifentanil results in increased vasodilation, in Cardiovascular System (PMID 15108975)
